Curated chemical-gene interactions, Comparative Toxicogenomics Database
Organism: Mus musculus

Effects on cell and tissue processes:
- the compound inhibits the reaction [Resveratrol inhibits the reaction [Sodium Fluoride results in decreased cell population proliferation]], in Ameloblasts, Cell Line (PMID 24296261)

Compound: inauzhin (MeSH C573921)
